3 reactions in ModelSEED biochemistry, ordered through shared intermediates.

1. NAD + Pyruvate-dehydrogenase-dihydrolipoate <=> NADH + H+ + Pyruvate-dehydrogenase-lipoate
  RXN0-1132.c, rxn25977; EC 1.8.1.4
2. Pyruvate + H+ + Pyruvate-dehydrogenase-lipoate <=> CO2 + Pyruvate-dehydrogenase-acetylDHlipoyl
  pyruvate:[dihydrolipoyllysine-residue acetyltransferase]-lipoyllysine 2-oxidoreductase (decarboxylating, acceptor-acetylating), rxn25979; EC 1.2.4.1
3. Acetyl-CoA + Pyruvate-dehydrogenase-dihydrolipoate <=> CoA + Pyruvate-dehydrogenase-acetylDHlipoyl
  dihydrolipoyl acetyltransferase, rxn25978; EC 2.3.1.12

The MetaCyc pathway above is pyruvate decarboxylation to acetyl CoA.
Classes: Acetyl-CoA Biosynthesis; Carboxylate Degradation; Generation of Precursor Metabolite and Energy; Degradation/Utilization/Assimilation
Contained in: superpathway of acetyl-CoA biosynthesis; superpathway of cytosolic glycolysis (plants), pyruvate dehydrogenase and TCA cycle